MNXR143649: poly-cis-polyprenyl-diphosphate:isopentenyl-diphosphate polyprenyl-cis-transferase

Reaction: diphosphate (MNXM11) + poly-cis-Polyprenyl diphosphate longer by one C5 unit (MNXM732545) = poly-cis-Polyprenyl diphosphate (MNXM12708) + isopentenyl diphosphate (MNXM83)
Mass and charge balanced.
Compounds:
- diphosphate (MNXM11; chebi:33019), HO7P2, charge -3, SMILES [H]OP(=O)([O-])OP(=O)([O-])[O-]
- poly-cis-Polyprenyl diphosphate longer by one C5 unit (MNXM732545; keggC:C16689), C15H28O7P2, charge 0, SMILES CC(C)=CCC/C(C)=C\CC/C(C)=C\COP(=O)(O)OP(=O)(O)O
- poly-cis-Polyprenyl diphosphate (MNXM12708; keggC:C04093), C10H20O7P2, charge 0, SMILES CC(C)=CCC/C(C)=C\COP(=O)(O)OP(=O)(O)O
- isopentenyl diphosphate (MNXM83; chebi:128769), C5H9O7P2, charge -3, SMILES C=C(C)CCOP(=O)([O-])OP(=O)([O-])[O-]
EC numbers: 2.5.1.20 (rubber cis-polyprenylcistransferase)

The same reaction in each source database:
- KEGG R08400 (poly-cis-polyprenyl-diphosphate:isopentenyl-diphosphate polyprenyl-cis-transferase): poly-cis-Polyprenyl diphosphate + Isopentenyl diphosphate <=> poly-cis-Polyprenyl diphosphate longer by one C5 unit + Diphosphate
